Diagram of a putative LPS-induced PTP/LITAF/TNF signaling pathway
A PTP4A3 Peptide PIMAP39 Modulates TNF-Alpha Levels and Endotoxic Shock. Xiaoren Tang, et al. J Innate Immun. 2009 Dec;2(1):43-55. PMC2943518, F7

Automatic matches of the figure's words to Homo sapiens gene names (unchecked): TLR2, TLR4, LITAF, PTP4A3
